MNXR169341: reaction in the MetaNetX namespace

Reaction: 2 reduced [adrenodoxin] + secalciferol + O2 = 2 oxidized [adrenodoxin] + 25-hydroxy-24-oxocalciol + 2 H2O
Not balanced or not checked.
Compounds:
- reduced [adrenodoxin] (MNXM1091352; rheaG:9998)
- secalciferol (MNXM1101169; chebi:28818), C27H44O3, charge 0, SMILES C=C1CC[C@H](O)C/C1=C/C=C1\CCC[C@]2(C)[C@@H]([C@H](C)CC[C@@H](O)C(C)(C)O)CC[C@@H]12
- O2 (MNXM735438; chebi:15379), O2, charge 0, SMILES O=O
- oxidized [adrenodoxin] (MNXM1091353; rheaG:9999)
- 25-hydroxy-24-oxocalciol (MNXM35711; chebi:47805), C27H42O3, charge 0, SMILES C=C1CC[C@H](O)C/C1=C/C=C1\CCC[C@]2(C)[C@@H]([C@H](C)CCC(=O)C(C)(C)O)CC[C@@H]12
- H2O (WATER; mnx:WATER), H2O, charge 0, SMILES [H]O[H]

The same reaction in each source database:
- Rhea 49196: secalciferol + 2 reduced [adrenodoxin] + O2 + 2 H(+) = 25-hydroxy-24-oxocalciol + 2 oxidized [adrenodoxin] + 2 H2O
